# hsa-miR-371b-5p

Organism: Homo sapiens
Source: miRTarBase
Content: experimentally tested microRNA to target interactions; genes are those of the organism named

Repressed targets with strong evidence (1):
- CASP7 (caspase 7): Luciferase reporter assay, Western blotting, Microarray; PMID 32951155

Weak evidence from HITS-CLIP, PMID 19536157 (33):
ADAMTS17, B4GALNT3, BKGD, COQ10B, CRAMP1, CYBRD1, FBXO31, FNDC3B, GRIN2A, HMBOX1, KCNK5, KCNS2, KLHL36, LYRM7, MOGAT1, MTF1, NDUFV3, NUDT16, OLR1, PDP2, PHF7, PKDREJ, RIMBP2, RPF2, SCOC,
SH3D19, SIRPB2, SYDE2, TRABD2A, TRIM66, UNC80, USF3, WIPF2

Weak evidence from HITS-CLIP, PMID 21572407 (1):
GLRX2

Weak evidence from HITS-CLIP, PMID 23313552 (32):
BACE2, C5AR2, CDC73, CENPL, CHST2, CLPB, COX18, EXOSC2, FNBP1, GABPB1, HEATR5A, KLHL27, LARS1, LYZ, MCM10, MITF, MXRA7, NAA30, NIP7, NXN, ORC1, PLA2G2C, RNF38, SGSM2, SUGP1,
TBC1D15, TES, TMEM184C, TNFRSF13C, TSPAN6, VMA12, ZNF174

Weak evidence from HITS-CLIP, PMID 23706177 (1):
- CPM (carboxypeptidase M)

Weak evidence from HITS-CLIP, PMID 23824327 (160):
RAD51L3-RFFL, PARP2, SLC4A1, C22orf39, SHE, IFTAP, RAB13, SGTB, OTUD7B, PAK4, PSMD1, RFFL, SPC24, ZBTB7A, ATP5F1A, GCLM, ATIC, TTC31, OSTF1, PAICS, GLTP, SRCAP, ANAPC16, MYOZ3, ARHGEF39,
CCN6, AAK1, FGF5, RAD51, CFAP418, BCL2L15, FREM2, PAG1, WDR31, CHRM3, UTP20, TTPAL, TGIF1, BCLAF3, UTP6, SLC35E2A, ATXN3, SGSM1, ZFP14, ELAVL4, TXNL1, POLR3K, TLN1, YIPF4, KLHDC8A,
FBXL2, NDUFB5, TMEM132B, FAXC, ATF7IP2, EMCN, ZNF576, PKP1, PIK3C2A, SLC19A3, CYCS, SPIRE2, KLHL25, BORCS5, DHODH, CASTOR2, MMAB, PARD6B, RABGAP1L, FAM117B, PCLAF, TRMT10C, SLCO3A1, DEFB105A, LZIC,
FEM1B, DLEU1, DEFB105B, MPV17L, WDR5B, ZNF426, MYADM, ENSA, SLC39A9, RHCG, CHAF1B, PTBP3, MELK, SLC24A4, EIF4E, RPL37, MTX3, FLYWCH2, RRAGC, COQ7, DCLK3, DDX19B, ZSWIM1, SMS, SIM2,
GJD3, C1orf210, CD3D, PRR11, STOML1, CMBL, SP4, SKI, JRKL, DFFA, CHST6, LIPG, INTS7, EDEM1, PIGO, GOLGA3, CWF19L1, PHLDA3, DRC2, STK17B, TFDP2, RSBN1L, CLSPN, ZNF554, PRKCA,
EIF2S3, FAM9B, ZNF285, TIPE1, DCUN1D2, ZNF321P, HAPSTR1, ZBTB3, PHAX, NFKBID, ARPC2, CYTIP, TMEM44, ZNF445, CHCHD5, CARHSP1, TRIB1, NUDT3, EHD4, RPL3L, UQCRB, NPHP1, HIF1AN, SHMT1, KIF1B,
CCS, TMEM154, SLC28A1, TM4SF20, FPR2, VLDLR, CCDC121, PTGDR2, ZNF34, ZBED1

Weak evidence from HITS-CLIP, PMID 24906430 (3):
TANGO2, ANGPT4, SPRYD4

Weak evidence from HITS-CLIP, PMID 27418678 (7):
OTULIN, TLCD5, ZNF446, HSD17B12, TRPS1, GNPTAB, POFUT4

Weak evidence from PAR-CLIP, HITS-CLIP, PMID 21572407 (1):
PLCXD1

Weak evidence from PAR-CLIP, PMID 20371350 (16):
- CEBPB (CCAAT enhancer binding protein beta)
- TMPO (thymopoietin)
- STAT2 (signal transducer and activator of transcription 2)
- RNF103-CHMP3 (RNF103-CHMP3 readthrough)
- RPS16 (ribosomal protein S16)
- TRMT112 (tRNA methyltransferase activator subunit 11-2)
- C11orf24 (chromosome 11 open reading frame 24)
- DCAF17 (DDB1 and CUL4 associated factor 17)
- PLEKHG3 (pleckstrin homology and RhoGEF domain containing G3)
- SINHCAF (SIN3-HDAC complex associated factor)
- LSM14A (LSM14A mRNA processing body assembly factor)
- RNPS1 (RNA binding protein with serine rich domain 1)
- ZMAT3 (zinc finger matrin-type 3)
- PLEKHA1 (pleckstrin homology domain containing A1)
- TUBB2A (tubulin beta 2A class IIa)
- CHMP3 (charged multivesicular body protein 3)

Weak evidence from PAR-CLIP, PMID 21572407 (22):
- ACVR1B (activin A receptor type 1B)
- AMOT (angiomotin)
- ARHGAP12 (Rho GTPase activating protein 12)
- BAMBI (BMP and activin membrane bound inhibitor)
- CFAP97D1 (CFAP97 domain containing 1)
- CSE1L (chromosome segregation 1 like)
- DCTN6 (dynactin subunit 6)
- ELAVL2 (ELAV like RNA binding protein 2)
- ERCC1 (ERCC excision repair 1, endonuclease non-catalytic subunit)
- FBXO28 (F-box protein 28)
- GAPVD1 (GTPase activating protein and VPS9 domains 1)
- IKZF3 (IKAROS family zinc finger 3)
- ITGA2 (integrin subunit alpha 2)
- LAMC1 (laminin subunit gamma 1)
- NFATC2IP (nuclear factor of activated T cells 2 interacting protein)
- QTRT2 (queuine tRNA-ribosyltransferase accessory subunit 2)
- RNF115 (ring finger protein 115)
- TCF7L2 (transcription factor 7 like 2)
- TNRC6A (trinucleotide repeat containing adaptor 6A)
- VPS37A (VPS37A subunit of ESCRT-I)
- ZNF24 (zinc finger protein 24)
- ZNF860 (zinc finger protein 860)

Weak evidence from PAR-CLIP, PMID 22012620 (33):
ERI1 AMOTL1 HOOK3 MAPK8 UCHL3 KLF2 CNGB1 H3C6 GDE1 OMD FAR2 CYP20A1 TXNDC16 POU5F1B SULT1B1 LIMA1 MAP7 IFRD1 RAD23B SEC14L5 MCM4 ZNF878 LPP PSMG1 RNF20
LSM8 DROSHA DCDC2 SUZ12 CDK6 SEC22C PARP15 DNTTIP2

Weak evidence from PAR-CLIP, PMID 22100165 (8):
ADH5, CACNG8, MCM9, NCOA4, POFUT3, PTPRN2, S1PR2, TOM1L2

Weak evidence from PAR-CLIP, PMID 22291592 (5):
- OXGR1 (oxoglutarate receptor 1)
- PARVB (parvin beta)
- POLR1F (RNA polymerase I subunit F)
- PRXL2C (peroxiredoxin like 2C)
- TECPR1 (tectonin beta-propeller repeat containing 1)

Weak evidence from PAR-CLIP, PMID 23446348 (7):
- GUCD1 (guanylyl cyclase domain containing 1)
- SLC38A9 (solute carrier family 38 member 9)
- NAA50 (N-alpha-acetyltransferase 50, NatE catalytic subunit)
- SMAD4 (SMAD family member 4)
- ASH2L (ASH2 like, histone lysine methyltransferase complex subunit)
- EIF1AX (eukaryotic translation initiation factor 1A X-linked)
- ZNF223 (zinc finger protein 223)

Weak evidence from PAR-CLIP, PMID 23592263 (3):
- ARID5B (AT-rich interaction domain 5B)
- CDKN1A (cyclin dependent kinase inhibitor 1A)
- HNRNPF (heterogeneous nuclear ribonucleoprotein F)

Weak evidence from PAR-CLIP, PMID 24398324 (1):
RPL37A

Weak evidence from PAR-CLIP, PMID 26701625 (4):
BCL2L1 CCSER2 AGTRAP MON2

Weak evidence from PAR-CLIP, PMID 27292025 (35):
- BROX (BRO1 domain and CAAX motif containing)
- CAMLG (calcium modulating ligand)
- DBNL (drebrin like)
- FBXO47 (F-box protein 47)
- FOXJ3 (forkhead box J3)
- GEMIN6 (gem nuclear organelle associated protein 6)
- GPR37L1 (G protein-coupled receptor 37 like 1)
- HMGN2 (high mobility group nucleosomal binding domain 2)
- IFT54 (intraflagellar transport 54)
- INTS13 (integrator complex subunit 13)
- LRPAP1 (LDL receptor related protein associated protein 1)
- MTHFD1 (methylenetetrahydrofolate dehydrogenase, cyclohydrolase and formyltetrahydrofolate synthetase 1)
- OCIAD2 (OCIA domain containing 2)
- PDF (peptide deformylase, mitochondrial)
- PPFIBP1 (PPFIB scaffold protein 1)
- PXMP4 (peroxisomal membrane protein 4)
- RBM23 (RNA binding motif protein 23)
- RHD (Rh blood group D antigen)
- RNF44 (ring finger protein 44)
- RTCB (RNA 2',3'-cyclic phosphate and 5'-OH ligase)
- SCYL3 (SCY1 like pseudokinase 3)
- STMP1 (short transmembrane mitochondrial protein 1)
- SUGT1 (SGT1 assembly cochaperone of MIS12 kinetochore complex)
- SYNJ2BP (synaptojanin 2 binding protein)
- TMEM65 (transmembrane protein 65)
- TOR1B (torsin family 1 member B)
- TSPEAR-AS2 (TSPEAR antisense RNA 2)
- VHL (von Hippel-Lindau tumor suppressor)
- VWCE (von Willebrand factor C and EGF domains)
- WDR12 (WD repeat domain 12)
- WT1 (WT1 transcription factor)
- ZNF157 (zinc finger protein 157)
- ZNF317 (zinc finger protein 317)
- ZNF451 (zinc finger protein 451)
- ZNF487 (zinc finger protein 487)
